Relations of Homo sapiens NAPSB in Comparative Toxicogenomics Database, through Pathway Commons

NAPSB is affected by (-)-demecolcine [PMID 23649840]; 17beta-estradiol [PMID 20660070]; Arsenic [PMID 25304211]; S-(1,2-dichlorovinyl)-L-cysteine [PMID 35811015]; Vincristine [PMID 23649840]; benzo[a]pyrene [PMID 27901495]; formaldehyde [PMID 23649840]; lipopolysaccharide [PMID 35811015]; methyl methanesulfonate [PMID 23649840]; nickel atom [PMID 25583101]; paracetamol [PMID 22230336]; progesterone [PMID 20660070]; zoledronic acid [PMID 24714768].